A KEGG ortholog group

[Pathways]
Hippo signaling pathway - fly (map04391)

This ortholog is dachs.
KEGG ortholog K16677
Symbol: DACHS

[Genes in model organisms]
Drosophila melanogaster (fruit fly): dachs

[References]
Mao Y et al. Dachs: an unconventional myosin that functions downstream of Fat to regulate growth, affinity and gene expression in Drosophila. Development 133:2539-51 (2006) PMID:16735478
